EC 2.5.1.47: cysteine synthase (BRENDA) (part 1 of 14)
Reaction: O-acetyl-L-serine + hydrogen sulfide = L-cysteine + acetate
Class: Transferases > Transferring alkyl or aryl groups, other than methyl groups > Transferring alkyl or aryl groups, other than methyl groups (only sub-subclass identified to date)
Synonyms: acetylserine sulfhydrylase, At-OASS, ATCC 23270 protein, beta-cyano-L-alanine synthase, CS-A, CS-B, CS26, CSase, CSase A, CSase B, CSC, Cys synthase complex, cysK, CysK1, CysM, Cysteine synthase, cysteine synthetase, DcsD, EC 4.2.99.8, EhCS, EhOASS, GmOAS-TL1, GmOAS-TL2, GmOAS-TL3, GmOAS-TL4, GmOAS-TL6, GmOAS-TL7, GmOASTL4, GsOAS-TL1, HiOASS, HiOASS-A, Nt-OAS-TL, O -acetylserine (thiol)-lyase, O-acetyl-L-serine (thiol) lyase, O-acetyl-L-serine acetate-lyase (adding hydrogen sulfide), O-acetyl-L-serine sulfhydrylase, O-acetyl-L-serine sulfohydrolase, O-acetyl-L-serine(thiol)lyase, O-acetylserine (thiol) lyase, O-acetylserine (Thiol)-lyase, O-acetylserine (thiol)-lyase A, O-acetylserine (thiol)-lyase B, O-acetylserine (thiol)lyase, O-acetylserine sulfhydrylase, O-acetylserine sulfhydrylase A, O-acetylserine sulfhydrylase B, O-acetylserine sulfhydrylase isoenzyme B, O-acetylserine sulfhydrylase-A, O-acetylserine sulfhydrylase-B, O-acetylserine thiol lyase, O-acetylserine(thiol)lyase, O-acetylserine-(thiol)lyase, O-acetylserine-O-acetylhomoserine sulfhydro-lyase, OAS Shase, OAS thiol-lyases, OAS-TL, OAS-TL A, OAS-TL B, OASA1, OASS, OASS-A, OASS-B, OASTL, OASTL-A, OPSS, S-sulfocysteine synthase, SSC synthase, StOASTL A, StOASTL B, synthase, cysteine, TvCS1
KEGG pathways: Biosynthesis of secondary metabolites; Cyanoamino acid metabolism; Cysteine and methionine metabolism; Glycine, serine and threonine metabolism; Microbial metabolism in diverse environments; Sulfur metabolism
MetaCyc pathways: L-cysteine biosynthesis I; L-cysteine biosynthesis III (from L-homocysteine); L-cysteine biosynthesis IX (Trichomonas vaginalis); L-cysteine biosynthesis VI (reverse transsulfuration); L-cysteine biosynthesis VII (from S-sulfo-L-cysteine); L-cysteine biosynthesis VIII (Thermococcus kodakarensis); cyanide degradation; cyanide detoxification I; ethiin metabolism; homocysteine and cysteine interconversion; hydrogen sulfide biosynthesis II (mammalian); seleno-amino acid biosynthesis (plants); taurine biosynthesis III
BRENDA pathways: cysteine metabolism

Protein:
- Escherichia coli, Paracoccus denitrificans, Zea mays, Arabidopsis thaliana, Spinacia oleracea, Triticum aestivum, Brassica rapa, Neurospora crassa, Saccharomyces cerevisiae, Salmonella enterica subsp. enterica serovar Typhimurium, Raphanus sativus, Pisum sativum, Trifolium repens, Enterobacter sp., Enterobacter sp. 10-1, Rhodoblastus acidophilus, Rhodocyclus purpureus, Rhodomicrobium vannielii, Thiocystis violacea, Hordeum vulgare, Lysinibacillus sphaericus, Brassica juncea, Chlamydomonas reinhardtii, [Chlorella] fusca, Penicillium chrysogenum, Capsicum annuum, Lathyrus odoratus, Lathyrus sativus, Methanosarcina thermophila, Arabidopsis sp., Aeropyrum pernix, Corynebacterium glutamicum, Staphylococcus aureus, Staphylococcus aureus SH1000, Phragmites australis, Typha latifolia, Thermotoga maritima, Entamoeba histolytica, Saccharomyces cerevisiae P169-4A, Bacillus subtilis, Trichomonas vaginalis, Mycobacterium tuberculosis, Glycine max, Oryza sativa, Nicotiana tabacum, Haemophilus influenzae, Lotus japonicus, Medicago sativa, Acidithiobacillus ferrooxidans, Acidithiobacillus ferrooxidans ATCC 23270, Leishmania major, Escherichia coli BW25113, Monascus purpureus, Escherichia coli W3110 / ATCC 27325, no activity in Homo sapiens, Chlorella sorokiniana, Chlorella sorokiniana 211/8 K, Fusobacterium nucleatum subsp. nucleatum, Fusobacterium nucleatum subsp. nucleatum ATCC 25586, Corynebacterium glutamicum IWJ001 [Flint 1996, Burnell 1977, Burnell 1984, Droux 1998, Noji 2002, Kredich 1971, Thompson 1968, Becker 1969, Yamagata 1974, Tamura 1976, Yamagata 1976a, Yamagata 1976b, Ascano 1977, Hock Ng 1978, Cook 1978, Fankhauser 1979, Yanase 1982a, Yanase 1982b, Yamagata 1982, Hensel 1983, Rosichan 1983, Nagasawa 1985, Murakoshi 1985, Byrne 1988, Ikegami 1988a]
- further papers [Leon 1953, Krauss 1987, Ostergaard 1998, Leon 1992, Roemer 1992, Hell 1994, Rolland 1996, Burkhard 1998, Zhu 1997, Droux 1992, Rolland 1993, Tai 1993, Schnackerz 1995, Owais 1990, Ikegami 1996, Tai 2001, Mino 2000, Borup 2000a, Mino 2003a, Borup 2000b, Burandt 2002, Bettati 2000, Daum 2003, Burkhard 2000, Mino 2003b]
- further papers [Wada 2004, Lithgow 2004, Bonner 2005, Fediuc 2005, Heine 2004, Krishna 2007, Rabeh 2005, Kumaran 2007, Liszewska 2007, Albanesi 2005, Hullo 2007, Westrop 2006, Schnell 2007, Zhang 2008a, Meerak 2006, Francois 2006, Wirtz 2007, Zhao 2006, Campanini 2005, Zocher 2007, Pajuelo 2007, Moontongchoon 2008, Heeg 2008, Lopez-Martin 2008, Guan 2009]
- further papers [Zheng 2009, Ozaki 2009, Salsi 2010a, Bermudez 2010, Ozaki 2008, Fyfe 2012, Wirtz 2010, Shibagaki 2010, Alvarez 2011, Wirtz 2012, Wang 2012, Bermudez 2012, Feldman-Salit 2012, Nakatani 2012, Liao 2014, Campanini 2015, Nakamura 2015, Mori 2015, Yadava 2015, Salbitani 2014, Mothersole 2019, Ma 2019]
- 3 isoforms, recombinant enzymes, fast increase in enzyme product in response to sulfate deprivation; Arabidopsis thaliana [Wirtz 2004]
- DW378; Salmonella enterica subsp. enterica serovar Typhimurium, Salmonella enterica subsp. enterica serovar Typhimurium DW378 [Tai 2008a, Tai 2008b]
- HB8; Thermus thermophilus, Thermus thermophilus HB8 / ATCC 27634 / DSM 579 [Mizuno 2002]
- K1; Aeropyrum pernix [Mino 2003a]
- L. cultivar Xiangnuo 1; Oryza sativa [Yang 2007]
- L. cv. Medina; Spinacia oleracea [Warrilow 2000]
- S-sulfocysteine synthase is identical with cysteine synthase B; Salmonella enterica subsp. enterica serovar Typhimurium [Nakamura 1984]
- aerobic form of enzyme forms a tight bienzyme complex in vivo with serine acetyltransferase; Haemophilus influenzae [Huang 2005]
- arginine, histidine or proline starvation leads to derepression of cysteine synthase activity. In addition to CysB, the activity is shared by homocysteine synthase CysD and at least one more enzyme, possibly CysF. Starvation-induced cysteine synthase activity is under control of cross-pathway regulation; Aspergillus nidulans [Brzywczy 2007]
- cv. Danshaku; Solanum tuberosum [Maruyama 2001]
- ecotype Columbia; Arabidopsis thaliana [Romero 2001]
- isoenzyme 1'; Spinacia oleracea [Yamaguchi 1998]
- isoform OASS-A; Salmonella enterica subsp. enterica serovar Typhimurium [Campanini 2003]
- low molecular weight enzyme is the same protein as serine sulfhydrylase; Saccharomyces cerevisiae [Yamagata 1981]
- low molecular weight enzyme, wild type and Cys auxotroph strain; Saccharomyces cerevisiae [Yamagata 1980]
- one enzyme free, one associated with serine transacetylase in cysteine synthase; Salmonella enterica subsp. enterica serovar Typhimurium [Kredich 1971]
- overexpression in Escherichia coli; Geobacillus stearothermophilus [Saavedra 2004]
- overexpression in Nicotiana tabacum; Spinacia oleracea [Kawashima 2004]
- three isoenzymes; Spinacia oleracea, Datura inoxia [Yamaguchi 1995, Kuske 1994]
- three isoforms; Xanthium pennsylvanicum, Pisum sativum [Maruyama 1998, Ikegami 1987]
- two isoenzymes; Synechococcus sp., Synechococcus sp. 6301, Chlamydomonas reinhardtii [Diessner 1981, Leon 1991]
- two isoenzymes, one with additional S-sulfocysteine synthase activity; Allochromatium vinosum, Rhodocyclus tenuis [Hensel 1981, Hensel 1983]
- two isoforms; Citrullus lanatus subsp. vulgaris [Ikegami 1988b]
- two isoforms, immunologically distinct; Allium tuberosum [Ikegami 1993]
- A0A1J9VES8 (enzyme shows activities of both EC 4.2.1.22 and 2.5.1.47); Bacillus anthracis [Devi 2017]
- A0A2H5HU77; Lathyrus sativus [Chakraborty 2018]
- A0A2Z6G0Q7; Leucaena leucocephala [Harun-Ur-Rashid 2020]
- C4ITG6 (several strains, gene cysK); Brucella abortus [Jain 2013]
- cbs (F9UT54) (bifunctional cystathionine beta-synthase EC 4.2.1.22 and O-acetyl-L-serine sulfhydrylase, EC 2.5.1.47); Lactiplantibacillus plantarum, Lactiplantibacillus plantarum ATCC BAA-793 [Matoba 2017]
- CL6EHI_060340 (Q401L7); Entamoeba histolytica [Campanini 2015, Mori 2018]

References:
[Flint 1996] Flint, D.H.; Tuminello, J.F.; Miller, T.J. Studies on the synthesis of the Fe-S cluster of dihydroxy-acid dehydratase in escherichia coli crude extract. Isolation of O-acetylserine sulfhydrylases A and B and beta-cystathionase based on their ability to mobilize sulfur from cysteine and to participate in Fe-S cluster synthesis (1996), J. Biol. Chem., 271, 16053-16067.
[Burnell 1977] Burnell, J.N.; Whatley, F.R. Sulphur metabolism in Paracoccus denitrificans. Purification, properties and regulation of serine transacetylase, O-acetylserine sulphydrylase and beta-cystathionase (1977), Biochim. Biophys. Acta, 481, 246-265.
[Burnell 1984] Burnell, J.N. Sulfate assimilation in C4 plants. Intercellular and intracellular location of ATP sulfurylase, cysteine synthase, and cystathionine beta-lyase in maize leaves (1984), Plant Physiol., 75, 873-875.
[Maruyama 1998] Maruyama, A.; Ishizawa, K.; Takagi, T.; Esashi, Y. Cytosolic beta-cyanoalanine synthase activity attributed to cysteine synthases in cocklebur seeds. Purification and characterization of cytosolic cysteine synthases (1998), Plant Cell Physiol., 39, 671-680.
[Droux 1998] Droux, M.; Ruffet, M.L.; Douce, R.; Job, D. Interactions between serine acetyltransferase and O-acetylserine (thiol) lyase in higher plants. Structural and kinetic properties of the free and bound enzymes (1998), Eur. J. Biochem., 255, 235-245.
[Noji 2002] Noji, M.; Saito, K. Molecular and biochemical analysis of serine acetyltransferase and cysteine synthase towards sulfur metabolic engineering in plants (2002), Amino Acids, 22, 231-243.
[Kredich 1971] Kredich, N.M.; Becker, M.A. Cysteine biosynthesis: serine transacetylase and O-acetylserine sulfhydrylase (1971), Methods Enzymol., 17 B, 459-470.
[Thompson 1968] Thompson, J.F.; Moore, D.P. Enzymatic synthesis of cysteine and S-methylcysteine in plant extracts (1968), Biochem. Biophys. Res. Commun., 31, 281-287.
[Becker 1969] Becker, M.A.; Kredich, N.M.; Tomkins, G.M. The purification and characterization of O-acetylserine sulfhydrylase-A from Salmonella typhimurium (1969), J. Biol. Chem., 244, 2418-2427.
[Yamagata 1974] Yamagata, S.; Takeshima, K.; Naiki, N. Evidence for the identity of O-acetylserine sulfhydrylase with O-acetylhomoserine sulfhydrylase in yeast (1974), J. Biochem., 75, 1221-1229.
[Tamura 1976] Tamura, G.; Iwasawa, T.; Masada, M.; Fukushima, K. Some properties of cysteine synthase from radish roots (1976), Agric. Biol. Chem., 40, 637-638.
[Yamagata 1976a] Yamagata, S.; Takeshima, K. O-Acetylserine and O-acetylhomoserine sulfhydrylase of yeast. Further purification and characterization as a pyridoxal enzyme (1976), J. Biochem., 80, 777-785.
[Yamagata 1976b] Yamagata, S. O-Acetylserine and O-acetylhomoserine sulfhydrylase of yeast. Subunit structure (1976), J. Biochem., 80, 787-797.
[Ascano 1977] Ascano, A.; Nicholas, D.J.D. Purification and properties of O-acetyl-L-serine sulphhydrolase from wheat leaves (1977), Phytochemistry, 16, 889-893.
[Hock Ng 1978] Hock Ng, B.; Anderson, J.W. Chloroplast cysteine synthases of Trifolium repens and Pisum sativum (1978), Biochemistry, 17, 879-885.
[Cook 1978] Cook, P.F.; Wedding, R.T. Cysteine synthetase from Salmonella typhimurium LT-2. Aggregation, kinetic behavior, and effect of modifiers (1978), J. Biol. Chem., 253, 7874-7879.
[Fankhauser 1979] Fankhauser, H.; Brunold, C. Localization of O-acetyl-L-serine sulphydrylase in Spinacia oleracea L (1979), Plant Sci. Lett., 14, 185-192.
[Yamagata 1980] Yamagata, S. Occurrence of low molecular weight O-acetylserine sulfhydrylase in the yeast Saccharomyces cerevisiae (1980), J. Biochem., 88, 1419-1423.
[Diessner 1981] Diessner, W.; Schmidt, A. Isoenzymes of cysteine synthase in the cyanobacterium Synechococcus 6301 (1981), Z. Pflanzenphysiol., 102, 57-68.
[Yamagata 1981] Yamagata, S. Low-molecular-weight O-acetylserine sulfhydrylase and serine sulfhydrylase of Saccharomyces cerevisiae are the same protein (1981), J. Bacteriol., 147, 688-690.
[Hensel 1981] Hensel, G.; Trueper, H.G. O-acetylserine sulfhydrylase and S-sulfocysteine synthase activities of Chromatium vinosum (1981), Arch. Microbiol., 130, 228-233.
[Yanase 1982a] Yanase, H.; Sakai, T.; Tonumura, K. Purification and crystallization of a beta-cyanoalanine-forming enzyme from Enterobacter sp. 10-1 (1982), Agric. Biol. Chem., 46, 355-361.
[Yanase 1982b] Yanase, H.; Sakai, T.; Tonomura, K. Some properties of a beta-cyanoalanine-forming enzyme of Enterobacter sp. 10-1 (1982), Agric. Biol. Chem., 46, 363-369.
[Yamagata 1982] Yamagata, S.; Kawai, T.; Takeshima, K. Partial purification and comparison of some properties of L-serine sulfhydro-lyase of Saccharomyces cerevisiae (1982), Biochim. Biophys. Acta, 701, 334-338.
[Hensel 1983] Hensel, G.; Trueper, H.G. O-Acetylserine sulfhydrylase and S-sulfocysteine synthase activities of Rhodospirillum tenue (1983), Arch. Microbiol., 134, 227-232.
[Rosichan 1983] Rosichan, J.L.; Blake, N.; Stallard, R.; Owais, W.M.; Kleinhofs, A.; Nilan, R.A. O-acetylserine (thiol)-lyase from barley converts sodium azide to a mutagenic metabolite (1983), Biochim. Biophys. Acta, 748, 367-373.
[Nakamura 1984] Nakamura, T.; Iwahashi, A.; Eguchi, Y. Enzymatic proof for the identity of the S-sulfocysteine synthase and cysteine synthase B of Salmonella typhimurium (1984), J. Bacteriol., 158, 1122-1127.
[Nagasawa 1985] Nagasawa, T.; Dhillon, G.S.; Ishii, T.; Yamada, H. Enzymatic synthesis of L-cysteine by O-acetylserine sulfhydrylase of 3-chloro-L-alanine resistant Bacillus sphaericus L-118 (1985), J. Bacteriol., 2, 365-367.
[Murakoshi 1985] Murakoshi, I.; Ikegami, F.; Kaneko, M. Purification and properties of cysteine synthase from Spinacia oleracea (1985), Phytochemistry, 24, 1907-1911.
[Byrne 1988] Byrne, C.R.; Monroe, R.S.; Ward, K.A.; Kredich, N.M. DNA sequences of the cysK regions of Salmonella typhimurium and Escherichia coli and linkage of the cysK regions to ptsH (1988), J. Bacteriol., 170, 3150-3157.
[Ikegami 1988a] Ikegami, F.; Kaneko, M.; Kobori, M.; Murakoshi, I. Purification and characterization of cysteine synthase from Brassica juncea (1988), Phytochemistry, 27, 3379-3383.
[Ikegami 1988b] Ikegami, F.; Kaneko, M.; Kamiyama, H.; Murakoshi, I. Purification and characterization of cysteine synthases from Citrullus vulgaris (1988), Phytochemistry, 27, 697-701.
[Ikegami 1987] Ikegami, F.; Kaneko, M.; Lambein, F.; Kuo, Y.H.; Murakoshi, I. Difference between uracilylalanine synthases and cysteine synthases in Pisum sativum (1987), Phytochemistry, 26, 2699-2704.
[Leon 1953] Leon, J.; Romero, L.C.; Galvan, F.; Vega, J.M. Purification and physicochemical characterization of O-acetyl-L-serine sulfhydrylase from Chlamydomonas reinhardtii (1953), Plant Sci., 53, 93-99.
[Krauss 1987] Krauss, F.; Schmidt, A. Sulfur sources for growth of Chlorella fusca and their influence on key enzymes of sulfur metabolism (1987), J. Gen. Microbiol., 133, 1209-1319.
[Ostergaard 1998] Ostergaard, S.; Theilgaard, H.B.A.; Nielsen, J. Identification and purification of O-acetyl-L-serine sulphhydrylase in Penicillium chrysogenum (1998), Appl. Microbiol. Biotechnol., 50, 663-668.
[Yamaguchi 1995] Yamaguchi, T.; Masada, M. Comparative studies on cysteine synthase isozymes from spinach leaves (1995), Biochim. Biophys. Acta, 1251, 91-98.
[Ikegami 1993] Ikegami, F.; Itagaki, S.; Murakoshi, I. Purification and characterization of two forms of cysteine synthase from Allium tuberosum (1993), Phytochemistry, 32, 31-34.
[Leon 1991] Leon, J.; Vega, J.M. Separation and regulatory properties of O-acetyl-L-serine sulfhydrylase isoenzymes from Chlamydomonas reinhardtii (1991), Plant Physiol. Biochem., 29, 595-599.
[Leon 1992] Leon, J.; Vega, J.M. Effect of immobilization on the kinetic ans stability properties of o-acetyl-L-serine sulfhydrylase from Chlamydomonas reinhardtii (1992), Biocatalysis, 7, 29-35.
[Roemer 1992] Roemer, S.; d'Harlingue, A.; Camara, B.; Schantz, R.; Kuntz, M. Cysteine synthase from Capsicum annuum chromoplasts. Characterization and cDNA cloning of an up-regulated enzyme during fruit development (1992), J. Biol. Chem., 267, 17966-17970.
[Hell 1994] Hell, R.; Bork, C.; Bogdanova, N.; Frolov, I.; Hauschild, R. Isolation and characterization of two cDNAs encoding for compartment specific isoforms of O-acetylserine (thiol) lyase from Arabidopsis thaliana (1994), FEBS Lett., 351, 257-262.
[Kuske 1994] Kuske, C.R.; Ticknor, L.O.; Guzman, E.; Gurley, L.R.; Valdez, J.G.; Thompson, M.E.; Jackson, P.J. Purification and characterization of O-acetylserine sulfhydrylase isoenzymes from Datura innoxia (1994), J. Biol. Chem., 269, 6223-6232.
[Rolland 1996] Rolland, N.; Ruffet, M.L.; Job, D.; Douce, R.; Droux, M. Spinach chloroplast 0-acetylserine (thiol)-lyase exhibits two catalytically non-equivalent pyridoxal-5 -phosphate-containing active sites (1996), Eur. J. Biochem., 236, 272-282.
[Burkhard 1998] Burkhard, P.; Rao, G.S.J.; Hohenester, E.; Schnackerz, K.D.; Cook, P.F.; Jansonius, J.N. Three-dimensional structure of O-acetylserine sulfhydrylase from Salmonella typhimurium (1998), J. Mol. Biol., 283, 121-133.
[Yamaguchi 1998] Yamaguchi, T.; Zhu, X.; Masada, M. Purification and characterization of a novel cysteine synthase isozyme from spinach hydrated seeds (1998), Biosci. Biotechnol. Biochem., 62, 501-507.
[Zhu 1997] Zhu, X.; Yamaguchi, T.; Masada, M. Complexes of serine acetyltransferase and isoenzymes of cysteine synthase in spinach leaves (1997), Biosci. Biotechnol. Biochem., 62, 947-952.
[Droux 1992] Droux, M.; Martin, J.; Sajus, P.; Douce, R. Purification and characterization of O-acetylserine (thiol) lyase from spinach chloroplasts (1992), Arch. Biochem. Biophys., 295, 379-390.
[Rolland 1993] Rolland, N.; Droux, M.; Lebrun, M.; Douce, R. O-acetylserine(thiol)lyase from spinach (Spinacia oleracea L.) leaf: cDNA cloning, characterization, and overexpression in Escherichia coli of the chloroplast isoform (1993), Arch. Biochem. Biophys., 300, 213-222.
[Tai 1993] Tai, C.H.; Nalabolu, S.R.; Jacobson, T.M.; Minter, D.E.; Cook, P.F. Kinetic mechanisms of the A and B isozymes of O-acetylserine sulfhydrylase from Salmonella typhimurium LT-2 using the natural and alternative reactants (1993), Biochemistry, 32, 6433-6442.
[Schnackerz 1995] Schnackerz, K.D.; Tai, C.H.; Simmons, J.W.; Jacobson, T.M.; Rao, G.S.J.; Cook, P.F. Identification and spectral characterization of the external aldimine of the O-acetylserine sulfhydrylase reaction (1995), Biochemistry, 34, 12152-12160.
[Owais 1990] Owais, W.M.; Gharaibeh, R. Cloning of the E. coli O-acetylserine sulfhydrylase gene: ability of the clone to produce a mutagenic product from azide and O-acetylserine (1990), Mutat. Res., 245, 151-155.
[Ikegami 1996] Ikegami, F.; Kamiya, M.; Kuo, Y.H.; Lambein, F.; Murakoshi, I. Enzymatic synthesis of two isoxazolylalanine isomers by cysteine synthases in Lathyrus species (1996), Biol. Pharm. Bull., 19, 1214-1215.
[Warrilow 2000] Warrilow, A.G.S.; Hawkesford, M.J. Cysteine synthase (O-acetylserine (thiol) lyase) substrate specificities classify the mitochondrial isoform as a cyanoalanine synthase (2000), J. Exp. Bot., 51, 985-993.
[Romero 2001] Romero, L.C.; Dominguez-Solis, J.R.; Gutierrez-Alcala, G.; Gotor, C. Salt regulation of O-acetylserine(thiol)lyase in Arabidopsis thaliana and increased tolerance in yeast (2001), Plant Physiol. Biochem., 39, 643-647.
[Tai 2001] Tai, C.H.; Burkhard, P.; Gani, D.; Jenn, T.; Johnson, C.; Cook, P.F. Characterization of the allosteric anion-binding site of O-acetylserine sulfhydrylase (2001), Biochemistry, 40, 7446-7452.
[Mino 2000] Mino, K.; Yamanoue, T.; Sakiyama, T.; Eisaki, N.; Matsuyama, A.; Nakanishi, K. Effects of bienzyme complex formation of cysteine synthetase from Escherichia coli on some properties and kinetics (2000), Biosci. Biotechnol. Biochem., 64, 1628-1640.
[Mizuno 2002] Mizuno, Y.; Miyashita, Y.; Yamagata, S.; Iwama, T.; Akamatsu, T. Cysteine synthase of an extremely thermophilic bacterium, Thermus thermophilus HB8 (2002), Biosci. Biotechnol. Biochem., 66, 549-557.
[Borup 2000a] Borup, B.; Ferry, J.G. Cysteine biosynthesis in the Archaea: Methanosarcina thermophila utilizes O-acetylserine sulfhydrylase (2000), FEMS Microbiol. Lett., 189, 205-210.
[Mino 2003a] Mino, K.; Ishikawa, K. Characterization of a novel thermostable O-acetylserine sulfhydrylase from Aeropyrum pernix K1 (2003), J. Bacteriol., 185, 2277-2284.
[Borup 2000b] Borup, B.; Ferry, J.G. O-Acetylserine sulfhydrylase from Methanosarcina thermophila (2000), J. Bacteriol., 182, 45-50.
[Burandt 2002] Burandt, P.; Schmidt, A.; Papenbrock, J. Three O-acetyl-L-serine(thiol)lyase isoenzymes from Arabidopsis catalyse cysteine synthesis and cysteine desulfuration at different pH values (2002), J. Plant Physiol., 159, 111-119.
[Maruyama 2001] Maruyama, A.; Saito, K.; Ishizawa, K. beta-Cyanoalanine synthase and cysteine synthase from potato: molecular cloning, biochemical characterization, and spatial and hormonal regulation (2001), Plant Mol. Biol., 46, 749-760.
[Bettati 2000] Bettati, S.; Benci, S.; Campanini, B.; Raboni, S.; Chirico, G.; Beretta, S.; Schnackerz, K.D.; Hazlett, T.L.; Gratton, E.; Mozzarelli, A. Role of pyridoxal 5'-phosphate in the structural stabilization of O-acetylserine sulfhydrylase (2000), J. Biol. Chem., 275, 40244-40251.
[Daum 2003] Daum, S.; Tai, C.H.; Cook, P.F. Characterization of the S272A,D site-directed mutations of O-acetylserine sulfhydrylase: involvement of the pyridine ring in the alpha,beta-elimination reaction (2003), Biochemistry, 42, 106-113.
[Burkhard 2000] Burkhard, P.; Tai, C.H.; Jansonius, J.N.; Cook, P.F. Identification of an allosteric anion-binding site on O-acetylserine sulfhydrylase: structure of the enzyme with chloride bound (2000), J. Mol. Biol., 303, 279-286.
[Mino 2003b] Mino, K.; Oda, Y.; Ataka, M.; Ishikawa, K. Crystallization and preliminary X-ray diffraction analysis of O-acetylserine sulfhydrylase from Aeropyrum pernix K1 (2003), Acta Crystallogr. Sect. D, 59, 338-340.
[Saavedra 2004] Saavedra, C.P.; Encinas, M.V.; Araya, M.A.; Perez, J.M.; Tantalean, J.C.; Fuentes, D.E.; Calderon, I.L.; Pichuantes, S.E.; Vasquez, C.C. Biochemical characterization of a thermostable cysteine synthase from Geobacillus stearothermophilus V (2004), Biochimie, 86, 481-485.
[Wada 2004] Wada, M.; Awano, N.; Yamazawa, H.; Takagi, H.; Nakamori, S. Purification and characterization of O-acetylserine sulfhydrylase of Corynebacterium glutamicum (2004), Biosci. Biotechnol. Biochem., 68, 1581-1583.
[Kawashima 2004] Kawashima, C.G.; Noji, M.; Nakamura, M.; Ogra, Y.; Suzuki, K.T.; Saito, K. Heavy metal tolerance of transgenic tobacco plants over-expressing cysteine synthase (2004), Biotechnol. Lett., 26, 153-157.
[Lithgow 2004] Lithgow, J.K.; Hayhurst, E.J.; Cohen, G.; Aharonowitz, Y.; Foster, S.J. Role of a cysteine synthase in Staphylococcus aureus (2004), J. Bacteriol., 186, 1579-1590.
[Huang 2005] Huang, B.; Vetting, M.W.; Roderick, S.L. The active site of O-acetylserine sulfhydrylase is the anchor point for bienzyme complex formation with serine acetyltransferase (2005), J. Bacteriol., 187, 3201-3205.
[Campanini 2003] Campanini, B.; Raboni, S.; Vaccari, S.; Zhang, L.; Cook, P.F.; Hazlett, T.L.; Mozzarelli, A.; Bettati, S. Surface-exposed tryptophan residues are essential for O-acetylserine sulfhydrylase structure, function, and stability (2003), J. Biol. Chem., 278, 37511-37519.
[Bonner 2005] Bonner, E.R.; Cahoon, R.E.; Knapke, S.M.; Jez, J.M. Molecular basis of cysteine biosynthesis in plants: Structural and functional analysis of O-acetylserine sulfhydrylase from Arabidopsis thaliana (2005), J. Biol. Chem., 280, 38803-38813.
[Wirtz 2004] Wirtz, M.; Droux, M.; Hell, R. O-acetylserine (thiol) lyase: an enigmatic enzyme of plant cysteine biosynthesis revisited in Arabidopsis thaliana (2004), J. Exp. Bot., 55, 1785-1798.
[Fediuc 2005] Fediuc, E.; Lips, S.H.; Erdei, L. O-acetylserine (thiol) lyase activity in Phragmites and Typha plants under cadmium and NaCl stress conditions and the involvement of ABA in the stress response (2005), J. Plant Physiol., 162, 865-872.
[Heine 2004] Heine, A.; Canaves, J.M.; Von Delft, F.; Brinen, L.S.; Dai, X.; Deacon, A.M.; Elsliger, M.A.; Eshaghi, S.; Floyd, R.; Godzik, A.; Grittini, C.; Grzechnik, S.K.; Guda, C.; Jaroszewski, L.; Karlak, C.; Klock, H.E.; Koesema, E.; Kovarik, J.S.; Kreusch, A.; Kuhn, P.; Lesley, S.A.; McMullan, D.; McPhillips, T.M.; Miller, M.A.; Miller, M.D.; Morse, A.; Moy, K.; Ouyang, J.; Page, R.; Robb, A.; Rodrigues, K.; Schwarzenbacher, R.; Selby, T.L.; Spraggon, G.; Stevens, R.C.; Van Den Bedem, H.; Velasquez, J.; Vincent, J.; Wang, X.; West, B.; Wolf, G.; Hodgson, K.O.; Wooley, J.; Wilson, I.A. Crystal structure of O-acetylserine sulfhydrylase (TM0665) from Thermotoga maritima at 1.8 A resolution (2004), Proteins Struct. Funct. Bioinform., 56, 387-391.
[Krishna 2007] Krishna, C.; Jain, R.; Kashav, T.; Wadhwa, D.; Alam, N.; Gourinath, S. Crystallization and preliminary crystallographic analysis of cysteine synthase from Entamoeba histolytica (2007), Acta Crystallogr. Sect. F, F63, 512-515.
[Rabeh 2005] Rabeh, W.M.; Alguindigue, S.S.; Cook, P.F. Mechanism of the addition half of the O-acetylserine sulfhydrylase-A reaction (2005), Biochemistry, 44, 5541-5550.
[Kumaran 2007] Kumaran, S.; Jez, J.M. Thermodynamics of the interaction between O-acetylserine sulfhydrylase and the C-terminus of serine acetyltransferase (2007), Biochemistry, 46, 5586-5594.
[Liszewska 2007] Liszewska, F.; Lewandowska, M.; Plochocka, D.; Sirko, A. Mutational analysis of O-acetylserine (thiol) lyase conducted in yeast two-hybrid system (2007), Biochim. Biophys. Acta, 1774, 450-455.
[Albanesi 2005] Albanesi, D.; Mansilla, M.C.; Schujman, G.E.; de Mendoza, D. Bacillus subtilis cysteine synthetase is a global regulator of the expression of genes involved in sulfur assimilation (2005), J. Bacteriol., 187, 7631-7638.
[Hullo 2007] Hullo, M.F.; Auger, S.; Soutourina, O.; Barzu, O.; Yvon, M.; Danchin, A.; Martin-Verstraete, I. Conversion of methionine to cysteine in Bacillus subtilis and its regulation (2007), J. Bacteriol., 189, 187-197.
[Westrop 2006] Westrop, G.D.; Goodall, G.; Mottram, J.C.; Coombs, G.H. Cysteine biosynthesis in Trichomonas vaginalis involves cysteine synthase utilizing O-phosphoserine (2006), J. Biol. Chem., 281, 25062-25075.
[Schnell 2007] Schnell, R.; Oehlmann, W.; Singh, M.; Schneider, G. Structural insights into catalysis and inhibition of O-acetylserine sulfhydrylase from Mycobacterium tuberculosis: Crystal structures of the enzyme - alpha -aminoacrylate intermediate and an enzyme-inhibitor complex (2007), J. Biol. Chem., 282, 23473-23481.
[Zhang 2008a] Zhang, C.; Meng, Q.; Gai, J.; Yu, D. Cloning and functional characterization of an O-acetylserine(thiol)lyase-encoding gene in wild soybean (Glycine soja) (2008), Mol. Biol. Rep., 35, 527-534.
[Meerak 2006] Meerak, J.; Akaracharanya, A.; Leepipatpiboon, N.; Chadchawan, S.; Kaothien-Nakayama, P.; Shinmyo, A.; Sano, H. Simultaneous expression of serine acetyltransferase and cysteine synthase results in enhanced sulfate uptake and increased biomass in Ipomaea aquatica (2006), Plant Biotechnol., 23, 185-189.
[Francois 2006] Francois, J.A.; Kumaran, S.; Jez, J.M. Structural basis for interaction of O-acetylserine sulfhydrylase and serine acetyltransferase in the Arabidopsis cysteine synthase complex (2006), Plant Cell, 18, 3647-3655.
[Wirtz 2007] Wirtz, M.; Hell, R. Dominant-negative modification reveals the regulatory function of the multimeric cysteine synthase protein complex in transgenic tobacco (2007), Plant Cell, 19, 625-639.
[Zhao 2006] Zhao, C.; Kumada, Y.; Imanaka, H.; Imamura, K.; Nakanishi, K. Cloning, overexpression, purification, and characterization of O-acetylserine sulfhydrylase-B from Escherichia coli (2006), Protein Expr. Purif., 47, 607-613.
[Campanini 2005] Campanini, B.; Speroni, F.; Salsi, E.; Cook, P.F.; Roderick, S.L.; Huang, B.; Bettati, S.; Mozzarelli, A. Interaction of serine acetyltransferase with O-acetylserine sulfhydrylase active site: evidence from fluorescence spectroscopy (2005), Protein Sci., 14, 2115-2124.
[Yang 2007] Yang, Q.; Wang, Y.; Zhang, J.; Shi, W.; Qian, C.; Peng, X. Identification of aluminum-responsive proteins in rice roots by a proteomic approach: cysteine synthase as a key player in Al response (2007), Proteomics, 7, 737-749.
[Tai 2008a] Tai, C.H.; Rabeh, W.M.; Guan, R.; Schnackerz, K.D.; Cook, P.F. Role of histidine-152 in cofactor orientation in the PLP-dependent O-acetylserine sulfhydrylase reaction (2008), Arch. Biochem. Biophys., 472, 115-125.
[Tai 2008b] Tai, C.H.; Rabeh, W.M.; Guan, R.; Schnackerz, K.D.; Cook, P.F. Effect of mutation of lysine-120, located at the entry to the active site of O-acetylserine sulfhydrylase-A from Salmonella typhimurium (2008), Biochim. Biophys. Acta, 1784, 629-637.
[Zocher 2007] Zocher, G.; Wiesand, U.; Schulz, G.E. High resolution structure and catalysis of O-acetylserine sulfhydrylase isozyme B from Escherichia coli (2007), FEBS J., 274, 5382-5389.
[Pajuelo 2007] Pajuelo, E.; Carrasco, J.A.; Romero, L.C.; Chamber, M.A.; Gotor, C. Evaluation of the metal phytoextraction potential of crop legumes. Regulation of the expression of O-acetylserine (thiol)lyase under metal stress (2007), Plant Biol., 9, 672-681.
[Moontongchoon 2008] Moontongchoon, P.; Chadchawan, S.; Leepipatpiboon, N.; Akaracharanya, A.; Shinmyo, A.; Sano, H. Cadmium-tolerance of transgenic Ipomoea aquatica expressing serine acetyltransferase and cysteine synthase (2008), Plant Biotechnol., 25, 201-203.
[Heeg 2008] Heeg, C.; Kruse, C.; Jost, R.; Gutensohn, M.; Ruppert, T.; Wirtz, M.; Hell, R. Analysis of the Arabidopsis O-acetylserine(thiol)lyase gene family demonstrates compartment-specific differences in the regulation of cysteine synthesis (2008), Plant Cell, 20, 168-185.
[Lopez-Martin 2008] Lopez-Martin, M.C.; Becana, M.; Romero, L.C.; Gotor, C. Knocking out cytosolic cysteine synthesis compromises the antioxidant capacity of the cytosol to maintain discrete concentrations of hydrogen peroxide in Arabidopsis (2008), Plant Physiol., 147, 562-572.
[Brzywczy 2007] Brzywczy, J.; Natorff, R.; Sie?ko, M.; Paszewski, A. Multiple fungal enzymes possess cysteine synthase activity in vitro (2007), Res. Microbiol., 158, 428-436.
[Guan 2009] Guan, R.; Nimmo, S.A.; Schnackerz, K.D.; Cook, P.F. (31)P NMR studies of O-acetylserine sulfhydrylase-B from Salmonella typhimurium (2009), Arch. Biochem. Biophys., 487, 85-90.
[Zheng 2009] Zheng, C.; Nie, L.; Qian, L.; Wang, Z.; Liu, G.; Liu, J. K30, H150, and H168 Are Essential Residues for Coordinating Pyridoxal 5-Phosphate of O-Acetylserine Sulfhydrylase from Acidithiobacillus ferrooxidans (2009), Curr. Microbiol., 60, 461-465.
[Ozaki 2009] Ozaki, S.; Nakahara, A.; Sakaguchi, C. Mutagenesis of Gln-142 and Phe-143 of O-acetylserine sulfhydrylase (2009), J. Biochem. Mol. Biol. Biophys., 4, 117-124.
[Salsi 2010a] Salsi, E.; Campanini, B.; Bettati, S.; Raboni, S.; Roderick, S.L.; Cook, P.F.; Mozzarelli, A. A two-step process controls the formation of the bienzyme cysteine synthase complex (2010), J. Biol. Chem., 285, 12813-12822.
[Bermudez 2010] Bermudez, M.A.; Paez-Ochoa, M.A.; Gotor, C.; Romero, L.C. Arabidopsis S-sulfocysteine synthase activity is essential for chloroplast function and long-day light-dependent redox control (2010), Plant Cell, 22, 403-416.
[Ozaki 2008] Ozaki, S.; Yoshiya, M. Mutagenesis of arginine-186 located on a helix interacting with pyridoxal 5'-phosphate in O-acetylserine sulfhydrylase (2008), Asian J. Biochem., 3, 351-358.
[Fyfe 2012] Fyfe, P.K.; Westrop, G.D.; Ramos, T.; Mueller, S.; Coombs, G.H.; Hunter, W.N. Structure of Leishmania major cysteine synthase (2012), Acta Crystallogr. Sect. F, 68, 738-743.
[Wirtz 2010] Wirtz, M.; Heeg, C.; Samami, A.A.; Ruppert, T.; Hell, R. Enzymes of cysteine synthesis show extensive and conserved modifications patterns that include Nalpha-terminal acetylation (2010), Amino Acids, 39, 1077-1086.
[Shibagaki 2010] Shibagaki, N.; Grossman, A.R. Binding of cysteine synthase to the STAS domain of sulfate transporter and its regulatory consequences (2010), J. Biol. Chem., 285, 25094-25102.
[Alvarez 2011] Alvarez, C.; Lozano-Juste, J.; Romero, L.C.; Garcia, I.; Gotor, C.; Leon, J. Inhibition of Arabidopsis O-acetylserine(thiol)lyase A1 by tyrosine nitration (2011), J. Biol. Chem., 286, 578-586.
[Wirtz 2012] Wirtz, M.; Beard, K.F.; Lee, C.P.; Boltz, A.; Schwarzlaender, M.; Fuchs, C.; Meyer, A.J.; Heeg, C.; Sweetlove, L.J.; Ratcliffe, R.G.; Hell, R. Mitochondrial cysteine synthase complex regulates O-acetylserine biosynthesis in plants (2012), J. Biol. Chem., 287, 27941-27947.
[Wang 2012] Wang, T.; Leyh, T.S. Three-stage assembly of the cysteine synthase complex from Escherichia coli (2012), J. Biol. Chem., 287, 4360-4367.
[Bermudez 2012] Bermudez, M.A.; Galmes, J.; Moreno, I.; Mullineaux, P.M.; Gotor, C.; Romero, L.C. Photosynthetic adaptation to length of day is dependent on S-sulfocysteine synthase activity in the thylakoid lumen (2012), Plant Physiol., 160, 274-288.
[Feldman-Salit 2012] Feldman-Salit, A.; Wirtz, M.; Lenherr, E.D.; Throm, C.; Hothorn, M.; Scheffzek, K.; Hell, R.; Wade, R.C. Allosterically gated enzyme dynamics in the cysteine synthase complex regulate cysteine biosynthesis in Arabidopsis thaliana (2012), Structure, 20, 292-302.
[Nakatani 2012] Nakatani, T.; Ohtsu, I.; Nonaka, G.; Wiriyathanawudhiwong, N.; Morigasaki, S.; Takagi, H. Enhancement of thioredoxin/glutaredoxin-mediated L-cysteine synthesis from S-sulfocysteine increases L-cysteine production in Escherichia coli (2012), Microb. Cell Fact., 11, 62.
[Liao 2014] Liao, N.; Yao, J.; Li, H. Identification and bioinformatics analysis of cysteine synthase from the filamentous fungus, Monascus purpureus (2014), AIDS Res. Hum. Retroviruses, 522-524, 272-275.
[Campanini 2015] Campanini, B.; Benoni, R.; Bettati, S.; Beck, C.M.; Hayes, C.S.; Mozzarelli, A. Moonlighting O-acetylserine sulfhydrylase: new functions for an old protein (2015), Biochim. Biophys. Acta, 1854, 1184-1193.
[Nakamura 2015] Nakamura, T.; Asai, S.; Nakata, K.; Kunimoto, K.; Oguri, M.; Ishikawa, K. Thermostability and reactivity in organic solvent of O-phospho-L-serine sulfhydrylase from hyperthermophilic archaeon Aeropyrum pernix K1 (2015), Biosci. Biotechnol. Biochem., 79, 1280-1286.
[Mori 2015] Mori, M.; Jeelani, G.; Masuda, Y.; Sakai, K.; Tsukui, K.; Waluyo, D.; Tarwadi, D.; Watanabe, Y.; Nonaka, K.; Matsumoto, A.; Omura, S.; Nozaki, T.; Shiomi, K. Identification of natural inhibitors of Entamoeba histolytica cysteine synthase from microbial secondary metabolites (2015), Front. Microbiol., 6, 962.
[Yadava 2015] Yadava, U.; Shukla, B.K.; Roychoudhury, M.; Kumar, D. Pyrazolo[3,4-d]pyrimidines as novel inhibitors of O-acetyl-L-serine sulfhydrylase of Entamoeba histolytica: an in silico study (2015), J. Mol. Model., 21, 96.
[Salbitani 2014] Salbitani, G.; Wirtz, M.; Hell, R.; Carfagna, S. Affinity purification of O-acetylserine(thiol)lyase from Chlorella sorokiniana by recombinant proteins from Arabidopsis thaliana (2014), Metabolites, 4, 629-639.
[Jain 2013] Jain, S.; Afley, P.; Kumar, S. Immunological responses to recombinant cysteine synthase A of Brucella abortus in BALB/c mice (2013), World J. Microbiol. Biotechnol., 29, 907-913.
[Devi 2017] Devi, S.; Abdul Rehman, S.A.; Tarique, K.F.; Gourinath, S. Structural characterization and functional analysis of cystathionine beta-synthase an enzyme involved in the reverse transsulfuration pathway of Bacillus anthracis (2017), FEBS J., 284, 3862-3880 .
[Matoba 2017] Matoba, Y.; Yoshida, T.; Izuhara-Kihara, H.; Noda, M.; Sugiyama, M. Crystallographic and mutational analyses of cystathionine beta-synthase in the H2S-synthetic gene cluster in Lactobacillus plantarum (2017), Protein Sci., 26, 763-783 .
[Chakraborty 2018] Chakraborty, S.; Mitra, J.; Samanta, M.K.; Sikdar, N.; Bhattacharyya, J.; Manna, A.; Pradhan, S.; Chakraborty, A.; Pati, B.R. Tissue specific expression and in-silico characterization of a putative cysteine synthase gene from Lathyrus sativus L. (2018), Gene Expr. Patterns, 27, 128-134 .
[Mothersole 2019] Mothersole, R.; Wolthers, K. Structural and kinetic insight into the biosynthesis of H2S and L-lanthionine from L-cysteine by a pyridoxal L-phosphate-dependent enzyme from Fusobacterium nucleatum (2019), Biochemistry, 58, 3592-3603 .
[Ma 2019] Ma, W.; Wang, J.; Li, Y.; Wang, X. Cysteine synthase A overexpression in Corynebacterium glutamicum enhances L-isoleucine production (2019), Biotechnol. Appl. Biochem., 66, 74-81 .
[Mori 2018] Mori, M.; Tsuge, S.; Fukasawa, W.; Jeelani, G.; Nakada-Tsukui, K.; Nonaka, K.; Matsumoto, A.; Omura, S.; Nozaki, T.; Shiomi, K. Discovery of antiamebic compounds that inhibit cysteine synthase from the enteric parasitic protist Entamoeba histolytica by screening of microbial secondary metabolites (2018), Front. Cell. Infect. Microbiol., 8, 409 .
[Harun-Ur-Rashid 2020] Harun-Ur-Rashid, M.; Oogai, S.; Parveen, S.; Inafuku, M.; Iwasaki, H.; Fukuta, M.; Amzad Hossain, M.; Oku, H. Molecular cloning of putative chloroplastic cysteine synthase in Leucaena leucocephala (2020), J. Plant Res., 133, 95-108 .